3-oxohexadecanoyl-CoA + NADPH + H(+) = (3R)-hydroxyhexadecanoyl-CoA + NADP(+)
Rhea reaction RHEA:39163

Left side:
- 3-oxohexadecanoyl-CoA [3-oxopalmitoyl-CoA(4−)]: CHEBI:57349; formula C37H60N7O18P3S, charge -4; SMILES CCCCCCCCCCCCCC(=O)CC(=O)SCCNC(=O)CCNC(=O)[C@H](O)C(C)(C)COP(=O)([O-])OP(=O)([O-])OC[C@H]1O[C@@H](n2cnc3c(N)ncnc32)[C@H](O)[C@@H]1OP(=O)([O-])[O-]
- NADPH [NADPH(4−)]: CHEBI:57783; formula C21H26N7O17P3, charge -4; SMILES NC(=O)C1=CN([C@@H]2O[C@H](COP(=O)([O-])OP(=O)([O-])OC[C@H]3O[C@@H](n4cnc5c(N)ncnc54)[C@H](OP(=O)([O-])[O-])[C@@H]3O)[C@@H](O)[C@H]2O)C=CC1
- H(+) [hydron]: CHEBI:15378; formula H, charge 1; SMILES [H+]
Right side:
- (3R)-hydroxyhexadecanoyl-CoA [(R)-3-hydroxypalmitoyl-CoA(4−)]: CHEBI:74278; formula C37H62N7O18P3S, charge -4; SMILES CCCCCCCCCCCCC[C@@H](O)CC(=O)SCCNC(=O)CCNC(=O)[C@H](O)C(C)(C)COP(=O)([O-])OP(=O)([O-])OC[C@H]1O[C@@H](n2cnc3c(N)ncnc32)[C@H](O)[C@@H]1OP(=O)([O-])[O-]
- NADP(+) [NADP(3−)]: CHEBI:58349; formula C21H25N7O17P3, charge -3; SMILES NC(=O)c1ccc[n+]([C@@H]2O[C@H](COP(=O)([O-])OP(=O)([O-])OC[C@H]3O[C@@H](n4cnc5c(N)ncnc54)[C@H](OP(=O)([O-])[O-])[C@@H]3O)[C@@H](O)[C@H]2O)c1
Reaction SMILES (left to right): CCCCCCCCCCCCCC(=O)CC(=O)SCCNC(=O)CCNC(=O)[C@H](O)C(C)(C)COP(=O)([O-])OP(=O)([O-])OC[C@H]1O[C@@H](N2C=NC3=C2N=CN=C3N)[C@H](O)[C@@H]1OP(=O)([O-])[O-].NC(=O)C1=CN([C@@H]2O[C@H](COP(=O)([O-])OP(=O)([O-])OC[C@H]3O[C@@H](N4C=NC5=C4N=CN=C5N)[C@H](OP(=O)([O-])[O-])[C@@H]3O)[C@@H](O)[C@H]2O)C=CC1.[H+]>>CCCCCCCCCCCCC[C@@H](O)CC(=O)SCCNC(=O)CCNC(=O)[C@H](O)C(C)(C)COP(=O)([O-])OP(=O)([O-])OC[C@H]1O[C@@H](N2C=NC3=C2N=CN=C3N)[C@H](O)[C@@H]1OP(=O)([O-])[O-].NC(=O)C1=CC=C[N+]([C@@H]2O[C@H](COP(=O)([O-])OP(=O)([O-])OC[C@H]3O[C@@H](N4C=NC5=C4N=CN=C5N)[C@H](OP(=O)([O-])[O-])[C@@H]3O)[C@@H](O)[C@H]2O)=C1
Status: approved, chemically balanced.
Gene Ontology function: GO:0018454 acetoacetyl-CoA reductase activity
Specific form of: a long-chain (3R)-hydroxyacyl-CoA + NADP(+) = a long-chain 3-oxo-fatty acyl-CoA + NADPH + H(+) (RHEA:87639)

Literature: PMID:12482854
